EC 1.6.5.3: NADH:ubiquinone reductase (H+-translocating) (BRENDA)
Synonyms: 13 kDa differentiation-associated protein, alternative complex I, alternative NADH oxidoreductase, alternative NADH: ubiquinone oxidoreductase, alternative NADH:ubiquinone oxidoreductase, AMAPOR, artificial mediator accepting pyridine nuclöeotide oxidoreductase, CDA016, Cell adhesion protein SQM1, Cell death-regulatory protein GRIM-19, CGI-39, CI-11KD, CI-12KD, CI-14.8KD, CI-14KD, CI-15 kDa, CI-16KD, CI-17.3KD, CI-17.8KD, CI-18 kDa, CI-18Kd, CI-19.3KD, CI-19KD, CI-20KD, CI-21KD, CI-22.5Kd, CI-23KD, CI-27KD, CI-28.5KD, CI-29.9KD, CI-29KD, CI-30KD, CI-31KD, CI-38.5KD, CI-39KD, CI-40KD, CI-42.5KD, CI-42KD, CI-49KD, CI-51KD, CI-75KD, CI-78KD, CI-9.5, CI-9KD, CI-AGGG, CI-AQDQ, CI-ASHI, CI-B12, CI-B14, CI-B14.5a, CI-B14.5b, CI-B15, CI-B16.6, CI-B17, CI-B17.2, CI-B18, CI-B22, CI-B8, CI-B9, CI-KFYI, CI-MLRQ, CI-MNLL, CI-MWFE, CI-PDSW, CI-PGIV, CI-SGDH, CIB17.2, coenzyme Q reductase, complex 1, complex I, complex I (electron transport chain), complex I (mitochondrial electron transport), complex I (NADH:Q1 oxidoreductase), complex I dehydrogenase, Complex I-11KD, Complex I-12KD, Complex I-14.8KD, Complex I-14KD, Complex I-15 kDa, Complex I-16KD, Complex I-17.3KD, Complex I-17.8KD, Complex I-18 kDa, Complex I-18Kd, Complex I-19.3KD, Complex I-19KD, Complex I-20KD, Complex I-21KD, Complex I-22.5Kd, Complex I-23KD, Complex I-27KD, Complex I-28.5KD, Complex I-29.9KD, Complex I-29KD, Complex I-30KD, Complex I-38.5KD, Complex I-39KD, Complex I-40KD, Complex I-42.5KD, Complex I-42KD, Complex I-49KD, Complex I-51KD, Complex I-75KD, Complex I-78KD, Complex I-9.5KD, Complex I-9KD, Complex I-AGGG, Complex I-AQDQ, Complex I-ASHI, Complex I-B12, Complex I-B14, Complex I-B14.5a, Complex I-B14.5b, Complex I-B15, Complex I-B16.6, Complex I-B17, Complex I-B17.2, Complex I-B18, Complex I-B22, Complex I-B8, Complex I-B9, Complex I-KFYI, Complex I-MLRQ, Complex I-MNLL, Complex I-MWFE, Complex I-PDSW, Complex I-PGIV, Complex I-SGDH, dihydronicotinamide adenine dinucleotide-coenzyme Q reductase, DPNH-coenzyme Q reductase, DPNH-ubiquinone reductase, electron transfer complex I, energy-converting NADPH:ubiquinone oxidoreductase, external alternative NAD(P)H dehydrogenase, Gene associated with retinoic-interferon-induced mortality 19 protein, GGHPW, GRIM-19, Hypothetical protein Walter, Internal NADH dehydrogenase, MC-I, mitochondrial complex I, mitochondrial electron transport complex 1, mitochondrial electron transport complex I, mitochondrial NADH dehydrogenase, mitochondrial NADH dehydrogenase complex, mitochondrial NADH:ubiquinone oxidoreductase, mitochondrial proton-pumping NADH-ubiquinone oxidoreductase, NADH coenzyme Q dehydrogenase, NADH coenzyme Q1 reductase, NADH CoQ reductase, NADH dehydrogenase, NADH dehydrogenase 1, NADH dehydrogenase 1 alpha subcomplex 5, NADH dehydrogenase subunit 5, NADH-coenzyme Q oxidoreductase, NADH-coenzyme Q reductase, NADH-CoQ oxidoreductase, NADH-CoQ reductase, NADH-CoQ1 reductase, NADH-ferricyanide reductase, NADH-Q1 oxidoreductase, NADH-Q6 oxidoreductase, NADH-quinone (NADH-ferricyanide) reductase, NADH-quinone oxidoreductase, NADH-quinone reductase, NADH-ubiquinone oxidoreductase, NADH-ubiquinone oxidoreductase (complex I), NADH-ubiquinone reductase, NADH-ubiquinone-1 reductase, NADH: n-decylubiquinone oxidoreductase, NADH: ubiquinone oxidoreductase, NADH: ubiquinone reductase, NADH:caldariella quinone oxidoreductase, NADH:coenzyme Q oxidoreductase, NADH:CoQ1 oxidoreductase, NADH:cytochrome c reductase, NADH:DBQ oxidoreductase, NADH:external quinone reductase, NADH:HAR (III) reductase, NADH:HAR reductase, NADH:Q oxidoreductase, NADH:quinone oxidoreductase, NADH:ubiquinone oxidoreductase, NADH:ubiquinone oxidoreductase complex, NADH:ubiquinone-1 oxidoreductase, NADH–ubiquinone Q1 oxidoreductase, NCCR, ND1, ND5, NDE2, NDH, Ndh complex, NDH-1, NDH-2, NDH-II, Ndh/NdhA–type II NADH:(mena)quinone oxidoreductase, NDH2, Ndi1, Ndi1p, nicotinamide adenine dinucleotide-ubiquinone oxidoreductase, PAI, PfNdh2, Protein P1, proton-pumping NADH-ubiquinone oxidoreductase, proton-pumping NADH:ubiquinone oxidoreductase, proton-translocating NADH-quinone oxidoreductase, proton-translocating NADH: ubiquinone oxidoreductase, proton-translocating NADH:ubiquinone oxidoreductase, RCC-I, reduced nicotinamide adenine dinucleotide-coenzyme Q reductase, reductase, ubiquinone, respiratory chain complex I, respiratory complex I, type 2 NADH:quinone oxidoreductase, type I dehydrogenase, type I NADH dehydrogenase, type II NADH dehydrogenase, type II NADH-quinone oxidoreductase, type II NADH:dehydrogenase, type II NADH:quinone oxidoreductase, type-2 NADH:quinone oxidoreductase, type-II NADH dehydrogenase, type-II NADH dehydrogenase TgNDH2-I, type-II NADH-menaquinone oxidoreductase, ubiquinone reductase, Ubiquinone-binding protein